MNXR158132: reaction in the MetaNetX namespace

Reaction: Heptadecenoyl-ACP + 7 CO2 + 13 NADP(+) + 7 acyl carrier protein = Propanoyl-ACP + 7 carboxyacetyl-[acyl-carrier protein] + 13 NADPH
Not balanced or not checked.

The same reaction in each source database:
- BiGG HEPEACP: 7 Acyl carrier protein + 7 CO2 CO2 + 13 Nicotinamide adenine dinucleotide phosphate + Heptadecenoyl-ACP = 7 Malonyl-[acyl-carrier protein] + 13 Nicotinamide adenine dinucleotide phosphate - reduced + Propanoyl-ACP
